naphtho(1,2-b)fluoranthene
Rattus norvegicus, Comparative Toxicogenomics Database, MeSH C065242

Naphtho(1,2-b)fluoranthene results in increased activity of protein:
- Ahr (PMID 25500124)
